Pate2 (MGI:MGI:2685692)
Organism: Mus musculus
Type: Gene Ontology causal activity model

Annotated activities:
- Pate2 has no recorded molecular function [no data found: GO_REF:0000015]
- Pate2 has no recorded biological process [no data found: GO_REF:0000015]
Other statements:
- Pate2 (located in extracellular region) [sequence orthology: PMID 18387948]